Organism: Homo sapiens
Source: CORUM
Cell line: HeLa cells
Purification: pull down
Reference: PMID 10444591

Subunits (8):
- MBD3 (methyl-CpG binding domain protein 3): Methyl-CpG-binding domain protein 3
- MTA2 (metastasis associated 1 family member 2): Metastasis-associated protein MTA2
- HDAC1 (histone deacetylase 1): Histone deacetylase 1
- RBBP4 (RB binding protein 4, chromatin remodeling factor): Histone-binding protein RBBP4
- RBBP7 (RB binding protein 7, chromatin remodeling factor): Histone-binding protein RBBP7
- CHD4 (chromodomain helicase DNA binding protein 4): Chromodomain-helicase-DNA-binding protein 4
- HDAC2 (histone deacetylase 2): Histone deacetylase 2
- MBD2 (methyl-CpG binding domain protein 2): Methyl-CpG-binding domain protein 2

Complex: MeCP1 complex
MeCP1 protein complex represses transcription through preferential binding, remodeling, and deacetylation of methylated nucleosomes.
Synonyms: Mi2/NuRD-MBD2 complex
Functions: DNA binding; histone deacetylase activity; nucleus; DNA topological change; negative regulation of DNA-templated transcription; chromosome organization
Disease: CHD4 is involved in dermatomyositis (PMID:9790534).
